Category: Brain gray matter
Organism: Homo sapiens
Source: UniProt tissue, tissue

Members (3):
1. FABP5, SLC27A1, SLC27A4